Citrate cycle (TCA cycle) in Saccharomyces cerevisiae S288C
Subsystem of Smallbone2013 - Yeast metabolic model with linlog rate law (BioModels BIOMD0000000471), a genome-scale metabolic model of Saccharomyces cerevisiae S288C. It holds 6 reactions.
The model assigns no subsystems; reactions are grouped by the KEGG pathway of their KEGG reaction, so a group may be only a fragment of its pathway.

- citrate <-> cis-aconitate in the cell. citrate to cis-aconitate(3-), no gene assigned.
- cis-aconitate <-> isocitrate in the cell. cis-aconitate(3-) to isocitrate, no gene assigned.
- isocitrate + NAD <-> 2-oxoglutarate + CO2 + NADH in the cell. isocitrate dehydrogenase (NAD+), no gene assigned.
- fumarate <-> (S)-malate in the cell. fumarase, no gene assigned.
- (S)-malate + NAD <-> NADH + oxaloacetate in the cell. malate dehydrogenase, no gene assigned.
- ATP + bicarbonate + pyruvate <-> ADP + oxaloacetate + phosphate in the cell. pyruvate carboxylase, no gene assigned.